Automatic matches of the figure's words to Homo sapiens gene names (unchecked): NRP1, JAG1, NRP2

Caption: Schematic representation of the VEGF-DLL4-Notch signaling pathway in angiogenic sprouts. Tip cells express vascular endothelial growth factor receptor 2 (VEGFR2) and vascular endothelial growth factor receptor 3 (VEGFR3) together with several co-receptors, including neuropilin-1 (NRP1), to sense for vascular endothelial growth factor (VEGF) signals. Extracellular gradients of VEGF provide a template for tip cell attraction. Upon activation, tip cells express DLL4, which binds to Notch receptors on follower stalk cells. In stalk cells, Notch is cleaved by gamma-secretase, releasing the Notch intracellular domain (NICD), which dampens the expression of VEGFR2 and VEGFR3, as well as increases VEGFR1 expression. sVEGFR1 is released by stalk cells and binds to VEGF molecules to block local VEGF signaling. Jagged1 is expressed by stalk cells and negatively regulates Notch activity in tip cells.
Paper: Endothelial Tip Cells in Ocular Angiogenesis. Martin J. Siemerink, et al. J Histochem Cytochem. 2013 Feb;61(2):101-115. PMC3636692, Figure 3
Pathway figure: The VEGF-DLL4-Notch signaling pathway in angiogenic sprouts
